MARCH Ubiquitin Ligase (MARCH)
Organism: Homo sapiens
Source: TCDB, family

Members (4):
- MARCHF1, MARCHF2, MARCHF3, MARCHF6